Glycine biosynthesis in Pediococcus pentosaceus (strain ATCC 25745 / CCUG 21536 / LMG 10740 / 183-1w)

Class: Amino-acid biosynthesis

Sub-pathway: glycine from L-serine
Step 1 of 1: Serine hydroxymethyltransferase, gene glyA (PEPE_1327), UniProt Q03EK4, EC 2.1.2.1
  (6R)-5,10-methylene-5,6,7,8-tetrahydrofolate + glycine + H2O = (6S)-5,6,7,8-tetrahydrofolate + L-serine [RHEA:15481]
  Cofactors: pyridoxal 5'-phosphate
  Location: Cytoplasm
  Function: Catalyzes the reversible interconversion of serine and glycine with tetrahydrofolate (THF) serving as the one-carbon carrier. This reaction serves as the major source of one-carbon groups required for the biosynthesis of purines, thymidylate, methionine, and other important biomolecules. Also exhibits THF-independent aldolase activity toward beta-hydroxyamino acids, producing glycine and aldehydes, via a retro-aldol mechanism.
  Evidence for the pathway: by sequence model
